heptanoyl-CoA + L-tyrosine = N-(heptanoyl)-L-tyrosine + CoA + H(+)
Rhea reaction RHEA:88383

Left side:
- heptanoyl-CoA [heptanoyl-CoA(4−)]: CHEBI:78811; formula C28H44N7O17P3S, charge -4; SMILES CCCCCCC(=O)SCCNC(=O)CCNC(=O)[C@H](O)C(C)(C)COP(=O)([O-])OP(=O)([O-])OC[C@H]1O[C@@H](n2cnc3c(N)ncnc32)[C@H](O)[C@@H]1OP(=O)([O-])[O-]
- L-tyrosine [L-tyrosine zwitterion]: CHEBI:58315; formula C9H11NO3, charge 0; SMILES [NH3+][C@@H](Cc1ccc(O)cc1)C(=O)[O-]
Right side:
- N-(heptanoyl)-L-tyrosine [N-(heptanoyl)-L-tyrosine(1-)]: CHEBI:747634; formula C16H22NO4, charge -1
- CoA [coenzyme A(4−)]: CHEBI:57287; formula C21H32N7O16P3S, charge -4; SMILES CC(C)(COP(=O)([O-])OP(=O)([O-])OC[C@H]1O[C@@H](n2cnc3c(N)ncnc32)[C@H](O)[C@@H]1OP(=O)([O-])[O-])[C@@H](O)C(=O)NCCC(=O)NCCS
- H(+) [hydron]: CHEBI:15378; formula H, charge 1; SMILES [H+]
Status: approved, chemically balanced.
Specific form of: a fatty acyl-CoA + L-tyrosine = an N-(fatty acyl)-L-tyrosine + CoA + H(+) (RHEA:88235)

Literature: PMID:34099916
